# C6a-C8y:O6a+*-*+C8y:C8y+O6a-C8y+O1a; N1a-N4x:*-C8y:C8y-C8y
KEGG reaction class RC00413 (atom-type changes at the reaction centre, the different atoms and the matched atoms)

## Substrate-product pairs
  Anthranilate / 2,3-Dihydroxyindole

## Reactions
  2,3-Dihydroxyindole + Oxygen <=> Anthranilate + CO2 (R00983)
